MNXR199134: reaction in the MetaNetX namespace

Reaction: D-lysine = 6-amino-2-oxohexanoate
Not balanced or not checked.
Compounds:
- D-lysine (MNXM1364269; chebi:32557), C6H15N2O2, charge 1, SMILES [NH3+]CCCC[C@@H]([NH3+])C(=O)[O-]
- 6-amino-2-oxohexanoate (MNXM916; chebi:58183), C6H11NO3, charge 0, SMILES [NH3+]CCCCC(=O)C(=O)[O-]

The same reaction in each source database:
- KEGG R13034: D-Lysine <=> 6-Amino-2-oxohexanoate
